MNXR106341: hydroxylamine:NAD+ oxidoreductase

Reaction: 2 NADH (MNXM10) + 2 H(+) (MNXM1) + hyponitrous acid (MNXM4618) = 2 hydroxylamine (MNXM730229) + 2 NAD(+) (MNXM8)
Mass and charge balanced.
Compounds:
- NADH (MNXM10; chebi:57945), C21H27N7O14P2, charge -2, SMILES NC(=O)C1=CN([C@@H]2O[C@H](COP(=O)([O-])OP(=O)([O-])OC[C@H]3O[C@@H](N4C=NC5=C4N=CN=C5N)[C@H](O)[C@@H]3O)[C@@H](O)[C@H]2O)C=CC1
- H(+) (MNXM1; mnx:PROTON), H, charge 1, SMILES [H+]
- hyponitrous acid (MNXM4618; chebi:14428), H2N2O2, charge 0, SMILES [H]ON=NO[H]
- hydroxylamine (MNXM730229; chebi:15429), H3NO, charge 0, SMILES [H]ON([H])[H]
- NAD(+) (MNXM8; chebi:57540), C21H26N7O14P2, charge -1, SMILES NC(=O)C1=CC=C[N+]([C@@H]2O[C@H](COP(=O)([O-])OP(=O)([O-])OC[C@H]3O[C@@H](N4C=NC5=C4N=CN=C5N)[C@H](O)[C@@H]3O)[C@@H](O)[C@H]2O)=C1
EC numbers: 1.7.1.5 (hyponitrite reductase)

The same reaction in each source database:
- KEGG R00023 (hydroxylamine:NAD+ oxidoreductase; NADH:hyponitrite oxidoreductase): 2 Hydroxylamine + 2 NAD+ <=> C01818 + 2 NADH + 2 H+
- MetaCyc HYPONITRITE-REDUCTASE-RXN: 2 hydroxylamine + 2 NAD+ = 2 H+ + hyponitrous acid + 2 NADH
- Rhea 19337: 2 hydroxylamine + 2 NAD(+) = hyponitrous acid + 2 NADH + 2 H(+)
- ModelSEED rxn00017 (hydroxylamine:NAD+ oxidoreductase; NADH2:hyponitrite oxidoreductase; NADH:hyponitrite oxidoreductase; R00023; hyponitrite reductase): 2 NAD + 2 Hydroxylamine = 2 NADH + 2 H+ + Hyponitrite
